DNA Damage Reversal
Signed pathway graph from Reactome. Organism: Homo sapiens.

- MGMT activates or gives rise to (+) MGMT

Genes (1): MGMT